Oxygen (part 5 of 15)
Homo sapiens, Comparative Toxicogenomics Database, MeSH D010100

- Oxygen deficiency promotes the reaction [Diethylhexyl Phthalate results in decreased expression of ESR1 mRNA] (PMID 30851587)
- Oxygen deficiency promotes the reaction [Estradiol results in decreased expression of ESR1 mRNA] (PMID 30851587)
- Oxygen deficiency promotes the reaction [Estradiol results in decreased expression of ESR1 protein] (PMID 30851587)
- [Tetrachlorodibenzodioxin co-treated with Oxygen deficiency] results in increased activity of ESR1 protein (PMID 19578757)
- 3,5-bis(2-fluorobenzylidene)piperidin-4-one inhibits the reaction [Oxygen deficiency results in increased expression of F2R mRNA] (PMID 23452621)
- Curcumin inhibits the reaction [Oxygen deficiency results in increased expression of F2R mRNA] (PMID 23452621)
- Genistein inhibits the reaction [Oxygen deficiency results in increased expression of F2R mRNA] (PMID 23452621)
- Oxygen deficiency inhibits the reaction [darinaparsin results in increased expression of F2R mRNA] (PMID 22535156)
- Plant Extracts inhibits the reaction [Oxygen deficiency results in increased expression of F2R mRNA] (PMID 23452621)
- Resveratrol inhibits the reaction [Oxygen deficiency results in increased expression of F2R mRNA] (PMID 23452621)
- [FV-429 compound co-treated with Paclitaxel] inhibits the reaction [Oxygen deficiency results in increased expression of FABP3 protein] (PMID 34648812)
- [FV-429 compound co-treated with Paclitaxel] inhibits the reaction [Oxygen deficiency results in increased expression of FABP7 protein] (PMID 34648812)
- Paclitaxel inhibits the reaction [Oxygen deficiency results in increased expression of FABP7 protein] (PMID 34648812)
- 3,5-bis(2-fluorobenzylidene)piperidin-4-one inhibits the reaction [Oxygen deficiency results in increased expression of FADD mRNA] (PMID 23452621)
- Curcumin inhibits the reaction [Oxygen deficiency results in increased expression of FADD mRNA] (PMID 23452621)
- Genistein inhibits the reaction [Oxygen deficiency results in increased expression of FADD mRNA] (PMID 23452621)
- Plant Extracts inhibits the reaction [Oxygen deficiency results in increased expression of FADD mRNA] (PMID 23452621)
- Resveratrol inhibits the reaction [Oxygen deficiency results in increased expression of FADD mRNA] (PMID 23452621)
- 3,5-bis(2-fluorobenzylidene)piperidin-4-one inhibits the reaction [Oxygen deficiency results in increased expression of FASLG mRNA] (PMID 23452621)
- Curcumin inhibits the reaction [Oxygen deficiency results in increased expression of FASLG mRNA] (PMID 23452621)
- Genistein inhibits the reaction [Oxygen deficiency results in increased expression of FASLG mRNA] (PMID 23452621)
- Plant Extracts inhibits the reaction [Oxygen deficiency results in increased expression of FASLG mRNA] (PMID 23452621)
- Resveratrol inhibits the reaction [Oxygen deficiency results in increased expression of FASLG mRNA] (PMID 23452621)
- Deferoxamine promotes the reaction [Oxygen deficiency results in increased expression of FASN protein] (PMID 34648812)
- [FV-429 compound co-treated with Oxygen deficiency] affects the expression of FASN protein (PMID 34648812)
- [FV-429 compound co-treated with Paclitaxel] inhibits the reaction [Oxygen deficiency results in increased expression of FASN protein] (PMID 34648812)
- HIF1A gene mutant form inhibits the reaction [Oxygen deficiency results in decreased expression of FASN mRNA] (PMID 24503013)
- [Paclitaxel co-treated with FV-429 compound co-treated with Deferoxamine] promotes the reaction [Oxygen deficiency results in increased expression of FASN protein] (PMID 34648812)
- [Paclitaxel co-treated with FV-429 compound] inhibits the reaction [Oxygen deficiency results in increased expression of FASN mRNA] (PMID 34648812)
- [Paclitaxel co-treated with FV-429 compound] inhibits the reaction [Oxygen deficiency results in increased expression of FASN protein] (PMID 34648812)
- Paclitaxel inhibits the reaction [Oxygen deficiency results in increased expression of FASN protein] (PMID 34648812)
- HIF1A protein affects the reaction [Oxygen deficiency results in increased expression of FASN1 protein] (PMID 34648812)
- Oxygen inhibits the reaction [darinaparsin results in increased expression of FBN2 mRNA] (PMID 22535156)
- FBXW7 mRNA affects the reaction [Oxygen deficiency results in increased degradation of MYC protein] (PMID 20046830)
- FBXW7 protein affects the reaction [Oxygen deficiency results in increased degradation of MYC protein] (PMID 20046830)
- 1-cyclopropyl-4-(4-((5-methyl-3-(3-(4-(trifluoromethoxy)phenyl)-1,2,4-oxadiazol-5-yl)-1H-pyrazol-1-yl)methyl)pyridin-2-yl)piperazine inhibits the reaction [Oxygen deficiency results in increased expression of FHIP1A mRNA] (PMID 24403227)
- 5-hydroxydecanoic acid inhibits the reaction [Diazoxide inhibits the reaction [Oxygen deficiency results in increased expression of FLT1 protein]] (PMID 25371888)
- Bilirubin inhibits the reaction [Oxygen deficiency results in increased expression of FLT1 protein] (PMID 25371888)
- cobaltiprotoporphyrin inhibits the reaction [Oxygen deficiency results in increased expression of FLT1 protein] (PMID 25371888)
- Diazoxide inhibits the reaction [Oxygen deficiency results in increased expression of FLT1 protein] (PMID 25371888)
- HMOX1 protein affects the reaction [Diazoxide inhibits the reaction [Oxygen deficiency results in increased expression of FLT1 protein]] (PMID 25371888)
- NS 1619 inhibits the reaction [Oxygen deficiency results in increased expression of FLT1 protein] (PMID 25371888)
- paxilline inhibits the reaction [NS 1619 inhibits the reaction [Oxygen deficiency results in increased expression of FLT1 protein]] (PMID 25371888)
- zinc protoporphyrin inhibits the reaction [Diazoxide inhibits the reaction [Oxygen deficiency results in increased expression of FLT1 protein]] (PMID 25371888)
- 3,5-bis(2-fluorobenzylidene)piperidin-4-one inhibits the reaction [Oxygen deficiency results in increased expression of FOS mRNA] (PMID 23452621)
- Curcumin inhibits the reaction [Oxygen deficiency results in increased expression of FOS mRNA] (PMID 23452621)
- Genistein inhibits the reaction [Oxygen deficiency results in increased expression of FOS mRNA] (PMID 23452621)
- Plant Extracts inhibits the reaction [Oxygen deficiency results in increased expression of FOS mRNA] (PMID 23452621)
- Resveratrol inhibits the reaction [Oxygen deficiency results in increased expression of FOS mRNA] (PMID 23452621)
- 1-cyclopropyl-4-(4-((5-methyl-3-(3-(4-(trifluoromethoxy)phenyl)-1,2,4-oxadiazol-5-yl)-1H-pyrazol-1-yl)methyl)pyridin-2-yl)piperazine inhibits the reaction [Oxygen deficiency results in increased expression of FOXN3 mRNA] (PMID 24403227)
- voacangine inhibits the reaction [Oxygen deficiency results in increased phosphorylation of FOXO1 protein] (PMID 38666302)
- icariin inhibits the reaction [[Oxygen co-treated with Oxygen deficiency] results in increased acetylation of and results in increased expression of FOXO3 protein] (PMID 25472572)
- Niacinamide inhibits the reaction [icariin inhibits the reaction [[Oxygen co-treated with Oxygen deficiency] results in increased acetylation of and results in increased expression of FOXO3 protein]] (PMID 25472572)
- Niacinamide promotes the reaction [[Oxygen co-treated with Oxygen deficiency] results in increased acetylation of FOXO3 protein] (PMID 25472572)
- [Oxygen co-treated with Oxygen deficiency] results in increased acetylation of and results in increased expression of FOXO3 protein (PMID 25472572)
- Resveratrol inhibits the reaction [[Oxygen co-treated with Oxygen deficiency] results in increased acetylation of FOXO3 protein] (PMID 25472572)
- SIRT1 mutant form promotes the reaction [[Oxygen co-treated with Oxygen deficiency] results in increased acetylation of FOXO3 protein] (PMID 25472572)
- FUS protein mutant form results in increased metabolism of Oxygen (PMID 29419416)
- Oxygen deficiency inhibits the reaction [darinaparsin results in decreased expression of G0S2 mRNA] (PMID 22535156)
- Cisplatin inhibits the reaction [Oxygen deficiency results in increased expression of GAPDH mRNA] (PMID 29690507)
- [eprenetapopt co-treated with Cisplatin] inhibits the reaction [Oxygen deficiency results in increased expression of GAPDH mRNA] (PMID 29690507)
- Oxygen deficiency promotes the reaction [HIF1A protein binds to GAPDH promoter] (PMID 23880069)
- [Oxygen deficiency co-treated with Catechin] results in increased expression of GCLC mRNA (PMID 35883890)
- Oxygen deficiency inhibits the reaction [darinaparsin results in decreased expression of GDF15 mRNA] (PMID 22535156)
- 3,5-bis(2-fluorobenzylidene)piperidin-4-one inhibits the reaction [Oxygen deficiency results in increased expression of GJA1 mRNA] (PMID 23452621)
- Curcumin inhibits the reaction [Oxygen deficiency results in increased expression of GJA1 mRNA] (PMID 23452621)
- Genistein inhibits the reaction [Oxygen deficiency results in increased expression of GJA1 mRNA] (PMID 23452621)
- Plant Extracts inhibits the reaction [Oxygen deficiency results in increased expression of GJA1 mRNA] (PMID 23452621)
- Resveratrol inhibits the reaction [Oxygen deficiency results in increased expression of GJA1 mRNA] (PMID 23452621)
- 1-cyclopropyl-4-(4-((5-methyl-3-(3-(4-(trifluoromethoxy)phenyl)-1,2,4-oxadiazol-5-yl)-1H-pyrazol-1-yl)methyl)pyridin-2-yl)piperazine inhibits the reaction [Oxygen deficiency results in increased expression of GPR146 mRNA] (PMID 24403227)
- AICA ribonucleotide inhibits the reaction [TNF protein promotes the reaction [Oxygen deficiency results in increased expression of GPR68 mRNA]] (PMID 28174749)
- Oxygen deficiency promotes the reaction [HIF1A protein binds to GPR68 promoter] (PMID 28174749)
- Oxygen deficiency promotes the reaction [TNF protein results in increased expression of GPR68 mRNA] (PMID 28174749)
- SC 514 inhibits the reaction [Oxygen deficiency promotes the reaction [TNF protein results in increased expression of GPR68 mRNA]] (PMID 28174749)
- SC 514 inhibits the reaction [TNF protein promotes the reaction [Oxygen deficiency results in increased expression of GPR68 mRNA]] (PMID 28174749)
- TNF protein promotes the reaction [Oxygen deficiency results in increased expression of GPR68 mRNA] (PMID 28174749)
- 2-(4-morpholinyl)-8-phenyl-4H-1-benzopyran-4-one inhibits the reaction [voacangine inhibits the reaction [Oxygen deficiency results in decreased expression of GPX4 protein]] (PMID 38666302)
- 2-(4-morpholinyl)-8-phenyl-4H-1-benzopyran-4-one promotes the reaction [Oxygen deficiency results in decreased expression of GPX4 protein] (PMID 38666302)
- [cobaltous chloride results in decreased abundance of Oxygen] which results in increased expression of GPX4 protein (PMID 38727079)
- KDM4A protein affects the reaction [[cobaltous chloride results in decreased abundance of Oxygen] which results in increased expression of GPX4 protein] (PMID 38727079)
- voacangine inhibits the reaction [Oxygen deficiency results in decreased expression of GPX4 protein] (PMID 38666302)
- [Oxygen co-treated with Ozone co-treated with Cannabidiol] results in decreased expression of GRB2 mRNA (PMID 32992648)
- [Oxygen co-treated with Ozone] results in decreased expression of GRB2 mRNA (PMID 32992648)
- Oxygen deficiency inhibits the reaction [darinaparsin results in increased expression of GRK4 mRNA] (PMID 22535156)
- bellidifolin inhibits the reaction [[Oxygen deficiency co-treated with Glucose deficiency] affects the localization of GSDMD protein alternative form] (PMID 37127800)
- bellidifolin inhibits the reaction [[Oxygen deficiency co-treated with Glucose deficiency] results in increased expression of GSDMD protein] (PMID 37127800)
- [Oxygen deficiency co-treated with Glucose deficiency] affects the localization of GSDMD protein alternative form (PMID 37127800)
- [Oxygen deficiency co-treated with Glucose deficiency] results in increased expression of GSDMD protein (PMID 37127800)
- [betulin co-treated with Oxygen deficiency] affects the phosphorylation of GSK3B protein (PMID 33181113)
- [Betulinic Acid co-treated with Oxygen deficiency] results in increased phosphorylation of GSK3B protein (PMID 33181113)
- dictamnine inhibits the reaction [Oxygen deficiency results in increased phosphorylation of GSK3B protein] (PMID 30266538)
- FV-429 compound affects the reaction [Oxygen deficiency results in increased expression of GSK3B protein] (PMID 34648812)
- FV-429 compound inhibits the reaction [Oxygen deficiency results in increased phosphorylation of GSK3B protein] (PMID 34648812)
- FV-429 compound promotes the reaction [Oxygen deficiency results in increased expression of GSK3B protein] (PMID 34648812)
- FV-429 compound promotes the reaction [Oxygen deficiency results in increased phosphorylation of GSK3B protein] (PMID 34648812)
- Oxygen deficiency results in increased expression of and results in increased phosphorylation of GSK3B protein (PMID 34648812)
- [Paclitaxel co-treated with FV-429 compound] inhibits the reaction [Oxygen deficiency results in increased phosphorylation of GSK3B protein] (PMID 34648812)
- [Paclitaxel co-treated with FV-429 compound] promotes the reaction [Oxygen deficiency results in increased expression of GSK3B protein] (PMID 34648812)
- Oxygen deficiency inhibits the reaction [ferric oxide analog results in increased expression of H2AX protein] (PMID 27270449)
- Oxygen deficiency inhibits the reaction [nickel monoxide analog results in increased expression of H2AX protein] (PMID 27270449)
- HBA1 protein binds to Oxygen (PMID 1634355)
- HBA1 protein polymorphism binds to Oxygen (PMID 1634355)
- HBB protein binds to Oxygen (PMID 5773089)
- HBB protein polymorphism binds to Oxygen (PMID 5773089)
- [voxelotor binds to and affects the folding of and results in increased stability of HBB protein] promotes the reaction [HBB protein binds to Oxygen] (PMID 33489427)
- [voxelotor binds to and affects the folding of HBB protein mutant form] promotes the reaction [HBB protein mutant form binds to Oxygen] (PMID 30655275)
- Oxygen deficiency promotes the reaction [HBEGF protein mutant form results in increased phosphorylation of MAPK8 protein] (PMID 19193634)
- 1-(2-chloroethyl)-1-nitrosourea inhibits the reaction [Acetylcysteine inhibits the reaction [Oxygen deficiency results in increased activity of HIF1A protein]] (PMID 19374849)
- 1-(2-chloroethyl)-1-nitrosourea inhibits the reaction [glutathione glycylethyl ester inhibits the reaction [Oxygen deficiency results in increased activity of HIF1A protein]] (PMID 19374849)
- 17-(dimethylaminoethylamino)-17-demethoxygeldanamycin inhibits the reaction [Oxygen deficiency results in increased expression of HIF1A protein] (PMID 27899277)
- 1-cyclopropyl-4-(4-((5-methyl-3-(3-(4-(trifluoromethoxy)phenyl)-1,2,4-oxadiazol-5-yl)-1H-pyrazol-1-yl)methyl)pyridin-2-yl)piperazine inhibits the reaction [Oxygen deficiency results in increased expression of HIF1A protein] (PMID 24403227)
- 1-Methyl-4-phenylpyridinium inhibits the reaction [Oxygen deficiency results in increased expression of HIF1A protein] (PMID 12062197)
- 2-(2-amino-3-methoxyphenyl)-4H-1-benzopyran-4-one inhibits the reaction [Oxygen deficiency results in increased activity of HIF1A protein] (PMID 19808899)
- 2-(4-morpholinyl)-8-phenyl-4H-1-benzopyran-4-one inhibits the reaction [Oxygen deficiency results in increased expression of HIF1A mRNA] (PMID 11424089, 18924134, 19640849)
- 2-(4-morpholinyl)-8-phenyl-4H-1-benzopyran-4-one inhibits the reaction [Oxygen deficiency results in increased expression of HIF1A protein] (PMID 17307335, 19808899, 20524035)
- 3-(4-bromophenyl)-2-(ethylsulfonyl)-6-methylquinoxaline-1,4-dioxide inhibits the reaction [benzyloxycarbonylleucyl-leucyl-leucine aldehyde promotes the reaction [Oxygen deficiency results in increased expression of HIF1A protein]] (PMID 20524035)
- 3-(4-bromophenyl)-2-(ethylsulfonyl)-6-methylquinoxaline-1,4-dioxide inhibits the reaction [Oxygen deficiency results in increased expression of HIF1A protein] (PMID 20524035)
- 3,5-dihydroxy-4'-methoxystilbene inhibits the reaction [Oxygen deficiency results in increased expression of HIF1A protein] (PMID 24975222)
- 3-(5'-hydroxymethyl-2'-furyl)-1-benzylindazole inhibits the reaction [Oxygen deficiency results in increased expression of HIF1A protein] (PMID 11286986)
- 4-(4-cyanophenyl)-2-(2-cyclopentylidenehydrazinyl)thiazole inhibits the reaction [Oxygen deficiency results in increased expression of HIF1A protein] (PMID 32638257)
- 4'-O-methylalpinumisoflavone inhibits the reaction [Oxygen deficiency results in increased activity of HIF1A protein] (PMID 19091749)
- 4'-O-methylalpinumisoflavone inhibits the reaction [Oxygen deficiency results in increased expression of HIF1A protein] (PMID 19091749)
- 6-hydroxy-2,5,7,8-tetramethylchroman-2-carboxylic acid inhibits the reaction [Cadmium inhibits the reaction [Oxygen deficiency results in increased expression of HIF1A protein]] (PMID 10866824)
- acetovanillone inhibits the reaction [Oxygen deficiency results in increased expression of HIF1A protein] (PMID 23144690)
- Acetylcysteine inhibits the reaction [Cadmium inhibits the reaction [Oxygen deficiency results in increased expression of HIF1A protein]] (PMID 10866824)
- Acetylcysteine inhibits the reaction [Oxygen deficiency results in increased activity of HIF1A protein] (PMID 19374849)
- Acetylcysteine inhibits the reaction [Oxygen deficiency results in increased expression of HIF1A mRNA] (PMID 19374849)
- alpinumisoflavone inhibits the reaction [Oxygen deficiency results in increased activity of HIF1A protein] (PMID 19091749)
- [amurensin G results in decreased activity of SIRT1 protein] inhibits the reaction [Oxygen deficiency results in increased expression of HIF1A protein] (PMID 22245592)
- annonacin inhibits the reaction [Oxygen deficiency results in increased expression of and affects the localization of HIF1A protein] (PMID 20423107)
- [Apigenin co-treated with Oxygen deficiency] affects the expression of HIF1A mRNA (PMID 35513012)
- [Apigenin co-treated with Oxygen deficiency] affects the expression of HIF1A protein (PMID 35513012)
- Apigenin inhibits the reaction [Oxygen deficiency results in increased activity of HIF1A protein] (PMID 19958256)
- benzyloxycarbonylleucyl-leucyl-leucine aldehyde affects the reaction [[Apigenin co-treated with Oxygen deficiency] affects the expression of HIF1A protein] (PMID 35513012)
- [benzyloxycarbonylleucyl-leucyl-leucine aldehyde co-treated with Oxygen deficiency] affects the expression of HIF1A protein (PMID 35513012)
- benzyloxycarbonylleucyl-leucyl-leucine aldehyde inhibits the reaction [Resveratrol inhibits the reaction [Oxygen deficiency results in increased expression of HIF1A protein]] (PMID 24975222)
- benzyloxycarbonylleucyl-leucyl-leucine aldehyde promotes the reaction [Oxygen deficiency results in increased expression of HIF1A protein] (PMID 20524035, 20554536, 24975222)
- betulin analog inhibits the reaction [Oxygen deficiency results in increased expression of HIF1A protein] (PMID 26540049)
- [Betulinic Acid co-treated with Oxygen deficiency] affects the expression of HIF1A protein (PMID 33181113)
- bruceine D inhibits the reaction [benzyloxycarbonylleucyl-leucyl-leucine aldehyde promotes the reaction [Oxygen deficiency results in increased expression of HIF1A protein]] (PMID 34900531)
- bruceine D inhibits the reaction [Oxygen deficiency results in increased expression of HIF1A protein] (PMID 34900531)
- Cadmium Chloride inhibits the reaction [Oxygen deficiency results in increased activity of HIF1A protein] (PMID 11090055)
- Cadmium inhibits the reaction [Oxygen deficiency results in increased expression of HIF1A protein] (PMID 10866824)
- Catechin inhibits the reaction [Oxygen deficiency results in increased expression of HIF1A protein] (PMID 35883890)
- chetomin inhibits the reaction [HIF1A protein promotes the reaction [TNF protein results in decreased metabolism of Oxygen]] (PMID 19744167)
- Cisplatin inhibits the reaction [Oxygen deficiency results in increased activity of HIF1A protein] (PMID 11090055)
- Cisplatin inhibits the reaction [Oxygen deficiency results in increased expression of HIF1A protein] (PMID 29690507)
- cobaltiprotoporphyrin inhibits the reaction [Oxygen deficiency results in increased expression of HIF1A protein] (PMID 34520103)
- [cobaltous chloride results in decreased abundance of Oxygen] which results in increased expression of HIF1A mRNA (PMID 22269387, 23326410)
- [cobaltous chloride results in decreased abundance of Oxygen] which results in increased expression of HIF1A protein (PMID 22269387)
- [Curcumin analog co-treated with Sirolimus] inhibits the reaction [Oxygen deficiency results in increased expression of HIF1A protein] (PMID 20554536)
- [Curcumin analog co-treated with terpestacin] inhibits the reaction [Oxygen deficiency results in increased expression of HIF1A protein] (PMID 20554536)
- [Curcumin analog co-treated with Vorinostat] inhibits the reaction [Oxygen deficiency results in increased expression of HIF1A protein] (PMID 20554536)
- Curcumin analog inhibits the reaction [benzyloxycarbonylleucyl-leucyl-leucine aldehyde promotes the reaction [Oxygen deficiency results in increased expression of HIF1A protein]] (PMID 20554536)
- Curcumin analog inhibits the reaction [Ionomycin promotes the reaction [Oxygen deficiency results in increased activity of HIF1A protein]] (PMID 20554536)
- Curcumin analog inhibits the reaction [Oxygen deficiency results in increased expression of and results in increased activity of HIF1A protein] (PMID 20554536)
- cyanidin-3-O-beta-glucopyranoside inhibits the reaction [Oxygen deficiency results in increased expression of HIF1A protein] (PMID 24518827)
- Cycloheximide affects the reaction [[Apigenin co-treated with Oxygen deficiency] affects the expression of HIF1A protein] (PMID 35513012)
- [Cycloheximide co-treated with Oxygen deficiency] affects the expression of HIF1A protein (PMID 35513012)
- Cycloheximide inhibits the reaction [bruceine D inhibits the reaction [Oxygen deficiency results in increased expression of HIF1A protein]] (PMID 34900531)
- Cycloheximide inhibits the reaction [Oxygen deficiency results in increased expression of HIF1A protein] (PMID 19958256, 20524035, 27286880)
- Cycloheximide promotes the reaction [sodium arsenite inhibits the reaction [Oxygen deficiency results in increased expression of HIF1A protein]] (PMID 27286880)
- Dactinomycin inhibits the reaction [Oxygen deficiency results in increased expression of HIF1A protein] (PMID 19958256)
- Deferoxamine promotes the reaction [Oxygen deficiency results in increased expression of HIF1A protein] (PMID 34648812)
- deguelin inhibits the reaction [Oxygen deficiency results in increased expression of HIF1A protein] (PMID 17764071, 18575727, 19139008)
- deguelin metabolite inhibits the reaction [Oxygen deficiency results in increased expression of HIF1A protein] (PMID 19139008)
- diallyl trisulfide inhibits the reaction [Oxygen deficiency results in increased expression of HIF1A protein] (PMID 28574600)
- dictamnine inhibits the reaction [benzyloxycarbonylleucyl-leucyl-leucine aldehyde promotes the reaction [Oxygen deficiency results in increased expression of HIF1A protein]] (PMID 30266538)
- dictamnine inhibits the reaction [Oxygen deficiency results in increased expression of HIF1A protein] (PMID 30266538)
- Digitoxin inhibits the reaction [benzyloxycarbonylleucyl-leucyl-leucine aldehyde promotes the reaction [Oxygen deficiency results in increased expression of HIF1A protein]] (PMID 34717917)
- Digitoxin inhibits the reaction [Oxygen deficiency results in increased expression of HIF1A protein] (PMID 34717917)
- dihydrotanshinone I inhibits the reaction [benzyloxycarbonylleucyl-leucyl-leucine aldehyde promotes the reaction [Oxygen deficiency results in increased expression of HIF1A protein]] (PMID 26282490)
- dodecaborate analog inhibits the reaction [Oxygen deficiency results in increased expression of HIF1A protein] (PMID 24270971)
- ebselen inhibits the reaction [Acetylcysteine inhibits the reaction [Oxygen deficiency results in increased activity of HIF1A protein]] (PMID 19374849)
- ebselen inhibits the reaction [Acetylcysteine inhibits the reaction [Oxygen deficiency results in increased expression of HIF1A mRNA]] (PMID 19374849)
- ebselen inhibits the reaction [glutathione glycylethyl ester inhibits the reaction [Oxygen deficiency results in increased activity of HIF1A protein]] (PMID 19374849)
- ebselen inhibits the reaction [glutathione glycylethyl ester inhibits the reaction [Oxygen deficiency results in increased expression of HIF1A mRNA]] (PMID 19374849)
- Edaravone inhibits the reaction [Oxygen deficiency results in increased expression of HIF1A mRNA] (PMID 17889387)
- Edaravone inhibits the reaction [Oxygen deficiency results in increased expression of HIF1A protein] (PMID 17889387)
- Fenofibrate inhibits the reaction [Oxygen deficiency results in increased expression of HIF1A protein] (PMID 34520103)
- fisetin promotes the reaction [Oxygen deficiency results in increased expression of HIF1A protein] (PMID 20153296)
- Folic Acid inhibits the reaction [Oxygen deficiency results in increased expression of and affects the localization of HIF1A protein] (PMID 29685624)
- Folic Acid inhibits the reaction [Oxygen deficiency results in increased expression of HIF1A protein] (PMID 26974319)
- [FV-429 compound co-treated with Oxygen deficiency] affects the expression of HIF1A protein (PMID 34648812)
- [FV-429 compound co-treated with Paclitaxel] inhibits the reaction [Oxygen deficiency results in increased expression of HIF1A protein] (PMID 34648812)
- galangin promotes the reaction [Oxygen deficiency results in increased expression of HIF1A protein] (PMID 20153296)
- genipin affects the reaction [[Oxygen deficiency co-treated with benzyloxycarbonylleucyl-leucyl-leucine aldehyde] affects the expression of HIF1A protein] (PMID 29630948)
- genipin affects the reaction [[Oxygen deficiency co-treated with Cycloheximide] affects the expression of HIF1A protein] (PMID 29630948)
- genipin inhibits the reaction [Oxygen deficiency results in increased expression of HIF1A protein] (PMID 29630948)
- Glucosamine inhibits the reaction [Oxygen deficiency results in increased expression of HIF1A protein] (PMID 19254699)
- Glutathione Disulfide analog promotes the reaction [Oxygen deficiency results in increased activity of HIF1A protein] (PMID 19374849)
- glutathione glycylethyl ester inhibits the reaction [Oxygen deficiency results in increased activity of HIF1A protein] (PMID 19374849)
- glutathione glycylethyl ester inhibits the reaction [Oxygen deficiency results in increased expression of HIF1A mRNA] (PMID 19374849)
- HIF1A gene mutant form inhibits the reaction [Oxygen deficiency results in decreased expression of PPARGC1A protein] (PMID 24503013)
- HIF1A gene mutant form inhibits the reaction [Oxygen deficiency results in decreased expression of SCD mRNA] (PMID 24503013)
- HIF1A gene mutant form inhibits the reaction [Oxygen deficiency results in decreased expression of SREBF1 protein] (PMID 24503013)
- HIF1A mRNA promotes the reaction [Oxygen deficiency results in increased expression of HMMR-AS1] (PMID 35179300)
- HIF1A mRNA promotes the reaction [Oxygen deficiency results in increased expression of SLC31A1 mRNA] (PMID 24614111)
- HIF1A mutant form inhibits the reaction [Oxygen deficiency results in decreased susceptibility to Etoposide] (PMID 23144690)
- HIF1A mutant form inhibits the reaction [Oxygen deficiency results in increased expression of NEK8 protein] (PMID 25451921)
- HIF1A mutant form inhibits the reaction [Oxygen deficiency results in increased expression of SLC51A mRNA] (PMID 24703425)
- HIF1A protein affects the reaction [Oxygen deficiency results in decreased expression of SLC19A2 protein] (PMID 34998824)
- HIF1A protein affects the reaction [Oxygen deficiency results in decreased expression of SLC19A3 protein] (PMID 34998824)
- HIF1A protein affects the reaction [Oxygen deficiency results in decreased expression of SLC44A4 protein] (PMID 34998824)
- HIF1A protein affects the reaction [Oxygen deficiency results in increased expression of KDR protein] (PMID 31953908)
- HIF1A protein affects the reaction [Oxygen deficiency results in increased expression of NOD2 mRNA] (PMID 23880069)
- HIF1A protein affects the reaction [Oxygen deficiency results in increased expression of NT5E protein] (PMID 27899277)
- HIF1A protein affects the reaction [Oxygen deficiency results in increased expression of PECAM1 protein] (PMID 31953908)
